Regulon: CblR regulon
Species: Thermococcus kodakaraensis KOD1
Database: RegPrecise 3
Biological process: Cobalamin biosynthesis
Regulog: CblR - Thermococcales
Regulator type: Transcription factor
Size: 20 genes in 11 operons
Method: comparative genomics reconstruction; positions are relative to the first gene's start codon

Regulated operons:
Operon mutB_C
  Site: CTGGACAAAATATCCAA at -87 (score 5.5)
  mutB_C (TK0328): B12 binding domain of Methylmalonyl-CoA mutase (EC 5.4.99.2)
Operon mutB_N
  Site: ATGGACAATTTATCCAA at -89 (score 5.6)
  mutB_N (TK1149): Methylmalonyl-CoA mutase (EC 5.4.99.2), alpha subunit, N-terminal
Operon btuR
  Site: CTGGAGATTATGTCCAA at -28 (score 5.1)
  btuR (TK2130): Cob(I)alamin adenosyltransferase (EC 2.5.1.17)
Operon nrdJ
  Site: ATGGATAATTCGTCCAG at -198 (score 5)
  nrdJ (TK1736): Ribonucleotide reductase of class II (coenzyme B12-dependent) (EC 1.17.4.1) @ intein-containing
Operon btuC-btuD
  Site: CTGGACAAAAAGTCCAG at -20 (score 5.1)
  btuC (TK2209): Vitamin B12 ABC transporter, permease component BtuC
  btuD (TK2208): Vitamin B12 ABC transporter, ATPase component BtuD
Operon TK0862-TK0861-TK0860-TK0859-cobZ-cobS-cobY
  Site: ATGGATAAAAACTCCAT at -42 (score 5.1)
  TK0862: hypothetical protein
  TK0861: conserved hypothetical protein [Pyrococcus horikoshii]; COG2102: Predicted ATPases of PP-loop superfamily; IPR002761: Domain of unknown function DUF71
  TK0860: hypothetical protein
  TK0859: hypothetical protein
  cobZ (TK0858): Predicted alpha-ribazole-5'-phosphate phosphatase CobZ (EC 3.1.3.73)
  cobS (TK0857): Cobalamin-5-phosphate synthase
  cobY (TK0856): Adenosylcobinamide-phosphate guanylyltransferase CobY (EC 2.7.7.62)
Operon nrdD-nrdG
  Sites: TTGGATAATTTATCCAA at -127 (score 5.9); TTGGATAAATTATCCAG at -35 (score 5.8)
  nrdD (TK2298): Ribonucleotide reductase of class III (anaerobic), large subunit (EC 1.17.4.2)
  nrdG (TK2299): Ribonucleotide reductase of class III (anaerobic), activating protein (EC 1.97.1.4)
Operon btuF
  Sites: TTGGCCGTTTTATCCAA at -73 (score 4.6); CCGGACAAATAATCCAG at -26 (score 5)
  btuF (TK0865): Vitamin B12 ABC transporter, B12-binding component BtuF
Operon cobT
  Site: CTGGATAAAAAGTCCAC at -27 (score 5)
  cobT (TK0853): Nicotinate-nucleotide--dimethylbenzimidazole phosphoribosyltransferase (EC 2.4.2.21)
Operon meaB-mceE
  Site: CTGGATGATTAATCCAG at -27 (score 5)
  meaB (TK0329): GTP-dependent assembly of methylmalonyl-CoA mutase
  mceE (TK0330): Methylmalonyl-CoA epimerase (EC 5.1.99.1)
Operon sucD
  Site: ATGGATATAAAATCCAT at -69 (score 5.2)
  sucD (TK1880): Archaeal succinyl-CoA ligase [ADP-forming] alpha chain (EC 6.2.1.5)
